# T-box(Thr) regulon

Organism: Bacillus clausii KSM-K16
Source: RegPrecise 3
Regulator type: RNA regulatory element
Size: 2 genes in 2 operons
Method: comparative genomics reconstruction; positions are relative to the first gene's start codon

Regulated operons:
- thrZ. Element: AGCAAGAGCGATGAA... at -280 (score 109.9). Genes: thrZ (ABC3978): Threonyl-tRNA synthetase (EC 6.1.1.3).
- thrS. Element: ATGAAAAGTGATGAT... at -253 (score 73.8). Genes: thrS (ABC2697): Threonyl-tRNA synthetase (EC 6.1.1.3).

Biological process: Amino acid metabolism
Effector: Thr-tRNA
Regulator family: RF00230
Regulog: T-box(Thr) - Bacillales
